Organism: Homo sapiens
Source: Almen2009, functional category of intercellular communication
Parent category: transporter

Members (2):
1. TMEM30A, TMEM30B

Category: tmem30 aminophospholipid flippase